A molecular map in Homo sapiens.

Steps:
1. glutamate [MITOCHONDRION] + acetyl-CoA [MITOCHONDRION] => N-acetylglutamate [MITOCHONDRION] + CoA [MITOCHONDRION] (catalysed by NAGS [MITOCHONDRION]; stimulated by arginine [MITOCHONDRION])
2. CPS1 [MITOCHONDRION] + N-acetylglutamate [MITOCHONDRION] => N-acetylglutamate:CPS1 [MITOCHONDRION]
3. NH4+ [MITOCHONDRION] + ATP [MITOCHONDRION] + HCO3- [MITOCHONDRION] => carbamoyl-P [MITOCHONDRION] + ADP [MITOCHONDRION] + Pi [MITOCHONDRION] (catalysed by N-acetylglutamate:CPS1 [MITOCHONDRION])
4. ornithine [MITOCHONDRION] + carbamoyl-P [MITOCHONDRION] => citrulline [MITOCHONDRION] + Pi [MITOCHONDRION] (catalysed by OTC [MITOCHONDRION])
5. citrulline [MITOCHONDRION] => citrulline (catalysed by SLC25A15)
6. citrulline + aspartate + ATP => argininosuccinate + AMP + PPi (catalysed by ASS1)
7. argininosuccinate => arginine + fumarate (catalysed by ASL)
8. arginine => ornithine + urea (catalysed by ARG1)
9. ornithine => ornithine [MITOCHONDRION] (catalysed by SLC25A15)
10. CPS1 {Glut} [MITOCHONDRION] => CPS1 [MITOCHONDRION] (catalysed by SIRT5 [MITOCHONDRION])
11. CPS1 {Su} [MITOCHONDRION] => CPS1 [MITOCHONDRION] (catalysed by SIRT5 [MITOCHONDRION])

Genes: CPS1, NAGS, SIRT5, OTC, SLC25A15, ASL, ARG1, ASS1

Small molecules and drugs: N-acetylglutamate, glutamate, acetyl-CoA, CoA, NH4+, ATP, HCO3-, ADP, Pi, carbamoyl-P, ornithine, citrulline, arginine, aspartate, AMP, PPi, argininosuccinate, fumarate, urea

Map: ureacycle
Metabolism Regulation Maps.